NRL (neural retina leucine zipper)
Homo sapiens, CollecTRI

Content: signed transcription factor to target gene interactions collected from curated and text-mined resources

Activated targets (3):
- RHO (rhodopsin): ExTRI, GEREDB, NTNU curated, SIGNOR, TRRUST; PMID 11328746, 11477108, 12566383, 15277472, 15328344, 17141759, 17653056, 17656371, 20551322, 22354990, 24301678, 24499263 and 3 more
- MEF2C (myocyte enhancer factor 2C): ExTRI, NTNU curated; PMID 21849497
- PDE6A (phosphodiesterase 6A): ExTRI, GEREDB, NTNU curated; PMID 15001570

Repressed targets (1):
- RBP3 (retinol binding protein 3): ExTRI, SIGNOR, TRRUST; PMID 15277472, 20517486

Targets with no sign in the literature, counted as activated by default (15):
- ALDH7A1 (aldehyde dehydrogenase 7 family member A1): ExTRI; PMID 11438531
- CISH (cytokine inducible SH2 containing protein): ExTRI; PMID 21673114
- CRYZ (crystallin zeta): ExTRI; PMID 9528779
- FSCN2 (fascin actin-bundling protein 2, retinal): ExTRI, NTNU curated; PMID 10783262
- GRB10 (growth factor receptor bound protein 10): ExTRI; PMID 15277472
- KCNV2 (potassium voltage-gated channel modifier subfamily V member 2): ExTRI, NTNU curated; PMID 24664678
- KNTC1 (kinetochore associated 1): ExTRI; PMID 11438531, 21865162
- NR2E3 (nuclear receptor subfamily 2 group E member 3): ExTRI, GEREDB, TRRUST; PMID 18294621, 20551322
- NRL (neural retina leucine zipper): ExTRI; PMID 21865162
- OPN1SW (opsin 1, short wave sensitive): ExTRI; PMID 17242361
- PAX6 (paired box 6): ExTRI; PMID 9528779
- PDE6B (phosphodiesterase 6B): ExTRI, TRRUST; PMID 12566383, 17141759
- PIAS3 (protein inhibitor of activated STAT 3): ExTRI; PMID 20551322
- PPP2R5C (protein phosphatase 2 regulatory subunit B'gamma): ExTRI; PMID 21078119, 22354990
- SAG (S-antigen visual arrestin): ExTRI; PMID 10336455
